Pathway: Biosynthesis of secondary metabolites (part 11 of 29)
KEGG reference pathway map01110

Isoflavone biosynthesis, liquiritigenin/naringenin => daidzein/genistein (module M00941):
4. 2-Hydroxy-2,3-dihydrogenistein <=> Genistein. Reaction R06793: 2-Hydroxy-2,3-dihydrogenistein <=> Genistein + H2O [EC 4.2.1.105]. Catalysed by 2-hydroxyisoflavanone dehydratase (HIDH, K13258).

Lutein biosynthesis, plants, lycopene => lutein (module M01040):
1. Reaction R06963: Lycopene <=> delta-Carotene [EC 5.5.1.18]. Catalysed by lycopene epsilon-cyclase (lcyE, crtL2, K06444).
2. Reaction R06962: delta-Carotene <=> alpha-Carotene [EC 5.5.1.19]. Catalysed by lycopene beta-cyclase (lcyB, crtL1, K06443).
3. alpha-Carotene <=> Zeinoxanthin. Reaction R07530: alpha-Carotene + 2 Reduced ferredoxin + H+ + Oxygen <=> Zeinoxanthin + 2 Oxidized ferredoxin + H2O [EC 1.14.15.24, 1.14.-.-]. Catalysed by beta-carotene 3-hydroxylase (crtZ, K15746); beta-ring hydroxylase (LUT5, CYP97A3, K15747).
4. Zeinoxanthin <=> Lutein. Reaction R07531: Zeinoxanthin + [Reduced NADPH---hemoprotein reductase] + Oxygen <=> Lutein + [Oxidized NADPH---hemoprotein reductase] + H2O [EC 1.14.14.158]. Catalysed by carotenoid epsilon hydroxylase (LUT1, CYP97C1, K09837).

Astaxanthin biosynthesis, beta-carotene => astaxanthin (module M01044):
1. beta-Carotene <=> Echinenone. Reaction R05345: beta-Carotene + 2 Reduced acceptor + 2 Oxygen <=> Echinenone + 2 Acceptor + 3 H2O [EC 1.14.99.63]. Catalysed by beta-carotene/zeaxanthin 4-ketolase (crtW, BKT, K09836); beta-carotene 4-ketolase/3-hydroxylase (CRTS, ASY, K23037).
2. Echinenone <=> Canthaxanthin. Reaction R07563: Echinenone + 2 Reduced acceptor + 2 Oxygen <=> Canthaxanthin + 2 Acceptor + 3 H2O [EC 1.14.99.63]. Catalysed by beta-carotene/zeaxanthin 4-ketolase (crtW, BKT, K09836); beta-carotene 4-ketolase/3-hydroxylase (CRTS, ASY, K23037).
3. Canthaxanthin <=> Phoenicoxanthin. Reaction R07568: Canthaxanthin + 2 Reduced ferredoxin + H+ + Oxygen <=> Phoenicoxanthin + 2 Oxidized ferredoxin + H2O [EC 1.14.15.24]. Catalysed by beta-carotene 3-hydroxylase (crtZ, K15746); beta-carotene 4-ketolase/3-hydroxylase (CRTS, ASY, K23037).
4. Phoenicoxanthin <=> Astaxanthin. Reaction R07572: Phoenicoxanthin + 2 Reduced ferredoxin + H+ + Oxygen <=> Astaxanthin + 2 Oxidized ferredoxin + H2O [EC 1.14.15.24]. Catalysed by beta-carotene 3-hydroxylase (crtZ, K15746); beta-carotene 4-ketolase/3-hydroxylase (CRTS, ASY, K23037).

Xanthophyll cycle (module M01046):
1. Violaxanthin <=> Antheraxanthin. Reaction R07178: Violaxanthin + Ascorbate <=> Antheraxanthin + Dehydroascorbate + H2O [EC 1.23.5.1]. Catalysed by violaxanthin de-epoxidase (VDE, NPQ1, K09839).
2. Antheraxanthin <=> Zeaxanthin. Reaction R07179: Antheraxanthin + Ascorbate <=> Zeaxanthin + Dehydroascorbate + H2O [EC 1.23.5.1]. Catalysed by violaxanthin de-epoxidase (VDE, NPQ1, K09839).
3. Zeaxanthin <=> Antheraxanthin. Reaction R06946: Zeaxanthin + 2 Reduced ferredoxin + 2 H+ + Oxygen <=> Antheraxanthin + 2 Oxidized ferredoxin + H2O [EC 1.14.15.21]. Catalysed by zeaxanthin epoxidase (ZEP, ABA1, K09838).
4. Antheraxanthin <=> Violaxanthin. Reaction R06947: Antheraxanthin + 2 Reduced ferredoxin + 2 H+ + Oxygen <=> Violaxanthin + 2 Oxidized ferredoxin + H2O [EC 1.14.15.21]. Catalysed by zeaxanthin epoxidase (ZEP, ABA1, K09838).

Zeaxanthin biosynthesis, lycopene => beta-carotene => zeaxanthin (module M01045):
1. Lycopene <=> gamma-Carotene. Reaction R05341 (lcyB, cruA, cruP, AL2, crtY), as in step 1 of module M01043.
2. Reaction R03824: gamma-Carotene <=> beta-Carotene [EC 5.5.1.19]. Catalysed by lycopene beta-cyclase (lcyB, crtL1, K06443); lycopene cyclase CruA (cruA, K14605); lycopene cyclase CruP (cruP, K14606); 15-cis-phytoene synthase / lycopene beta-cyclase (AL2, K17841); lycopene beta-cyclase (crtY, K22502).
3. beta-Carotene <=> beta-Cryptoxanthin. Reaction R07558: beta-Carotene + 2 Reduced ferredoxin + H+ + Oxygen <=> beta-Cryptoxanthin + 2 Oxidized ferredoxin + H2O [EC 1.14.15.24, 1.14.13.-, 1.14.-.-]. Catalysed by beta-carotene hydroxylase (crtR, K02294); beta-carotene 3-hydroxylase (crtZ, K15746); beta-ring hydroxylase (LUT5, CYP97A3, K15747); beta-carotene 3-hydroxylase (CYP175A, K22492); beta-carotene 4-ketolase/3-hydroxylase (CRTS, ASY, K23037).
4. beta-Cryptoxanthin <=> Zeaxanthin. Reaction R07559: beta-Cryptoxanthin + 2 Reduced ferredoxin + H+ + Oxygen <=> Zeaxanthin + 2 Oxidized ferredoxin + H2O [EC 1.14.15.24, 1.14.13.-, 1.14.-.-]. Catalysed by beta-carotene hydroxylase (crtR, K02294); beta-carotene 3-hydroxylase (crtZ, K15746); beta-ring hydroxylase (LUT5, CYP97A3, K15747); beta-carotene 3-hydroxylase (CYP175A, K22492); beta-carotene 4-ketolase/3-hydroxylase (CRTS, ASY, K23037).

Neurosporaxanthin biosynthesis, fungi, lycopene => neurosporaxanthin (module M01042):
1. Lycopene <=> 3,4-Dehydrolycopene. Reaction R07518: Lycopene + Reduced acceptor + Oxygen <=> 3,4-Dehydrolycopene + Acceptor + H2O [EC 1.3.99.30]. Catalysed by phytoene desaturase (3,4-didehydrolycopene-forming) (AL1, K15745).
2. Reaction R10508: 3,4-Dehydrolycopene <=> Torulene [EC 5.5.1.19]. Catalysed by 15-cis-phytoene synthase / lycopene beta-cyclase (AL2, K17841).
3. Torulene <=> 4'-Apo-beta,psi-caroten-4'-al. Reaction R09782: Torulene + Oxygen <=> 4'-Apo-beta,psi-caroten-4'-al + 3-Methyl-2-butenal [EC 1.13.11.59]. Catalysed by torulene dioxygenase (carT, CAO-2, K17842).
4. 4'-Apo-beta,psi-caroten-4'-al <=> Neurosporaxanthin. Reaction R09783: 4'-Apo-beta,psi-caroten-4'-al + NAD+ + H2O <=> Neurosporaxanthin + NADH + H+ [EC 1.2.1.82]. Catalysed by beta-apo-4'-carotenal oxygenase (carD, K17819).

Phenylalanine biosynthesis, chorismate => phenylpyruvate => phenylalanine (module M00024):
1. Reaction R01715: Chorismate <=> Prephenate [EC 5.4.99.5]. Catalysed by chorismate mutase (K01850); chorismate mutase (tyrA1, K04092); chorismate mutase (pheA1, K04093); chorismate mutase (AROA1, aroA, K04516); chorismate mutase (aroH, K06208); chorismate mutase (pheB, K06209); 3-deoxy-7-phosphoheptulonate synthase / chorismate mutase (aroG, aroA, K13853); chorismate mutase / prephenate dehydratase (pheA, K14170); chorismate mutase / prephenate dehydrogenase (tyrA, K14187).
2. Prephenate <=> Phenylpyruvate. Reaction R01373: Prephenate <=> Phenylpyruvate + H2O + CO2 [EC 4.2.1.51, 4.2.1.91]. Catalysed by cyclohexadienyl dehydratase (pheC, K01713); prephenate dehydratase (pheA2, K04518); arogenate/prephenate dehydratase (ADT, PDT, K05359); chorismate mutase / prephenate dehydratase (pheA, K14170).
3. Phenylpyruvate <=> L-Phenylalanine. Reaction R00694: L-Phenylalanine + 2-Oxoglutarate <=> Phenylpyruvate + L-Glutamate [EC 2.6.1.1, 2.6.1.5, 2.6.1.57, 2.6.1.9]. Catalysed by aspartate aminotransferase, chloroplastic (ASP5, K00811); aspartate aminotransferase (aspB, K00812); aspartate aminotransferase (aspC, K00813); tyrosine aminotransferase (TAT, K00815); histidinol-phosphate aminotransferase (hisC, K00817); aromatic-amino-acid transaminase (tyrB, K00832); aromatic amino acid aminotransferase I / 2-aminoadipate transaminase (ARO8, K00838); aromatic amino acid aminotransferase II (ARO9, K05821); aspartate aminotransferase (yhdR, K11358); aspartate aminotransferase, cytoplasmic (GOT1, AAT2, K14454); aspartate aminotransferase, mitochondrial (GOT2, K14455); bifunctional aspartate aminotransferase and glutamate/aspartate-prephenate aminotransferase (PAT, AAT, K15849).

Ethylene biosynthesis, methionine => ethylene (module M00368):
1. L-Methionine <=> S-Adenosyl-L-methionine. Reaction R00177 (metK), as in step 1 of module M00953.
2. S-Adenosyl-L-methionine <=> 1-Aminocyclopropane-1-carboxylate. Reaction R00179: S-Adenosyl-L-methionine <=> 1-Aminocyclopropane-1-carboxylate + 5'-Methylthioadenosine [EC 4.4.1.14]. Catalysed by 1-aminocyclopropane-1-carboxylate synthase (ACS, K01762); 1-aminocyclopropane-1-carboxylate synthase 1/2/6 (ACS1_2_6, K20772).
3. 1-Aminocyclopropane-1-carboxylate <=> Ethylene. Reaction R07214: 1-Aminocyclopropane-1-carboxylate + Ascorbate + Oxygen <=> Ethylene + Cyanide ion + Dehydroascorbate + CO2 + 2 H2O [EC 1.14.17.4]. Catalysed by aminocyclopropanecarboxylate oxidase (K05933).

Tyrosine biosynthesis, chorismate => arogenate => tyrosine (module M00040):
1. Chorismate <=> Prephenate. Reaction R01715 (chorismate mutase, tyrA1, pheA1, AROA1, aroH, pheB, aroG, pheA, tyrA), as in step 1 of module M00024.
2. Prephenate <=> L-Arogenate. Reaction R01731: Oxaloacetate + L-Arogenate <=> L-Aspartate + Prephenate [EC 2.6.1.57, 2.6.1.78]. Catalysed by aromatic-amino-acid transaminase (tyrB, K00832); bifunctional aspartate aminotransferase and glutamate/aspartate-prephenate aminotransferase (PAT, AAT, K15849).
3. L-Arogenate <=> L-Tyrosine. Reaction R00732: L-Arogenate + NAD+ <=> L-Tyrosine + CO2 + NADH + H+ [EC 1.3.1.43, 1.3.1.79]. Catalysed by cyclohexadieny/prephenate dehydrogenase (tyrC, K00220); cyclohexadieny/prephenate dehydrogenase / 3-phosphoshikimate 1-carboxyvinyltransferase (K24018). Alternatively: Reaction R00733: L-Arogenate + NADP+ <=> L-Tyrosine + CO2 + NADPH + H+ [EC 1.3.1.78, 1.3.1.79]. Catalysed by arogenate dehydrogenase (NADP+) (tyrAa, K15226); arogenate dehydrogenase (NADP+), plant (TYRAAT, K15227).

Flavonoid biosynthesis, naringenin => pelargonidin (module M00138):
1. Naringenin <=> Dihydrokaempferol. Reaction R02444: Naringenin + 2-Oxoglutarate + Oxygen <=> Dihydrokaempferol + Succinate + CO2 [EC 1.14.11.9]. Catalysed by naringenin 3-dioxygenase (F3H, K00475).
2. Dihydrokaempferol <=> cis-3,4-Leucopelargonidin. Reaction R03123: cis-3,4-Leucopelargonidin + NADP+ <=> Dihydrokaempferol + NADPH + H+ [EC 1.1.1.219]. Catalysed by bifunctional dihydroflavonol 4-reductase/flavanone 4-reductase (DFR, K13082).
3. cis-3,4-Leucopelargonidin <=> Pelargonidin. Reaction R04276: cis-3,4-Leucopelargonidin + 2-Oxoglutarate + Oxygen <=> Pelargonidin + Succinate + CO2 + 2 H2O [EC 1.14.20.4]. Catalysed by anthocyanidin synthase (ANS, K05277).

Penicillin biosynthesis, aminoadipate + cycteine + valine => penicillin (module M00672):
1. L-2-Aminoadipate + L-Valine + L-Cysteine <=> delta-(L-2-Aminoadipyl)-L-cysteinyl-D-valine. Reaction R04870 (PCBAB), as in step 1 of module M00673.
2. delta-(L-2-Aminoadipyl)-L-cysteinyl-D-valine <=> Isopenicillin N. Reaction R04872 (PCBC), as in step 2 of module M00673.
3. Isopenicillin N <=> Penicillin. Reaction R06361: Isopenicillin N + Acyl-CoA + H2O <=> Penicillin + CoA + L-2-Aminoadipate [EC 2.3.1.164]. Catalysed by isopenicillin-N N-acyltransferase (PENDE, K10852).

Carbapenem-3-carboxylate biosynthesis, pyrroline-5-carboxylate + malonyl-CoA => carbapenem-3-carboxylate (module M00675):
1. (S)-1-Pyrroline-5-carboxylate + Malonyl-CoA <=> (2S,5S)-trans-Carboxymethylproline. Reaction R10485: Malonyl-CoA + (S)-1-Pyrroline-5-carboxylate + H2O <=> CoA + (2S,5S)-trans-Carboxymethylproline + CO2 [EC 2.3.1.226]. Catalysed by carboxymethylproline synthase (cpmB, carB, K18317); carboxymethylproline synthase (thnE, K18583).
2. (2S,5S)-trans-Carboxymethylproline <=> (3S,5S)-Carbapenam-3-carboxylic acid. Reaction R10556: ATP + (2S,5S)-trans-Carboxymethylproline <=> AMP + Diphosphate + (3S,5S)-Carbapenam-3-carboxylic acid [EC 6.3.3.6]. Catalysed by carbapenam-3-carboxylate synthase (cpmA, carA, K18316); carbapenam-3-carboxylate synthase (thnM, K18582).
3. (3S,5S)-Carbapenam-3-carboxylic acid => (5R)-Carbapen-2-em-3-carboxylate. Reaction R10415: (3S,5S)-Carbapenam-3-carboxylic acid + 2-Oxoglutarate + Oxygen <=> (5R)-Carbapen-2-em-3-carboxylate + Succinate + CO2 + H2O [EC 1.14.20.3, 1.14.20.-]. Catalysed by (5R)-carbapenem-3-carboxylate synthase (cpmC, carC, K18315).

Leucine biosynthesis, 2-oxoisovalerate => 2-oxoisocaproate (module M00432):
1. 3-Methyl-2-oxobutanoic acid + Acetyl-CoA <=> alpha-Isopropylmalate. Reaction R01213: alpha-Isopropylmalate + CoA <=> Acetyl-CoA + 3-Methyl-2-oxobutanoic acid + H2O [EC 2.3.3.13]. Catalysed by 2-isopropylmalate synthase (leuA, IMS, K01649).
2. alpha-Isopropylmalate <=> (2R,3S)-3-Isopropylmalate. Reaction R03968: alpha-Isopropylmalate <=> 2-Isopropylmaleate + H2O [EC 4.2.1.33]. Catalysed by 3-isopropylmalate dehydratase (LEU1, K01702); 3-isopropylmalate/(R)-2-methylmalate dehydratase large subunit (leuC, IPMI-L, K01703); 3-isopropylmalate/(R)-2-methylmalate dehydratase small subunit (leuD, IPMI-S, K01704); 3-isopropylmalate/methylthioalkylmalate dehydratase small subunit (MAM-IS, IPMI2, K21359). Then: Reaction R04001: (2R,3S)-3-Isopropylmalate <=> 2-Isopropylmaleate + H2O [EC 4.2.1.33]. Catalysed by 3-isopropylmalate dehydratase (LEU1, K01702); 3-isopropylmalate/(R)-2-methylmalate dehydratase large subunit (leuC, IPMI-L, K01703); 3-isopropylmalate/(R)-2-methylmalate dehydratase small subunit (leuD, IPMI-S, K01704); 3-isopropylmalate/methylthioalkylmalate dehydratase small subunit (MAM-IS, IPMI2, K21359).
3. (2R,3S)-3-Isopropylmalate => 4-Methyl-2-oxopentanoate. Reaction R04426: (2R,3S)-3-Isopropylmalate + NAD+ <=> (2S)-2-Isopropyl-3-oxosuccinate + NADH + H+ [EC 1.1.1.85]. Catalysed by 3-isopropylmalate dehydrogenase (leuB, IMDH, K00052); 3-isopropylmalate/methylthioalkylmalate dehydrogenase (MAM-D, IMDH3, K21360). Then: Reaction R01652: 4-Methyl-2-oxopentanoate + CO2 <=> (2S)-2-Isopropyl-3-oxosuccinate [EC 1.1.1.85]. Enzyme: 3-isopropylmalate dehydrogenase.

Maduropeptin beta-hydroxy acid moiety biosynthesis, tyrosine => 3-(4-hydroxyphenyl)-3-oxopropanoyl-PCP (module M00828):
1. L-Tyrosine <=> (S)-beta-Tyrosine. Reaction R11366 (sgcC4), as in step 1 of module M00827.
2. (S)-beta-Tyrosine <=> (S)-beta-Tyrosyl-[pcp]. Reaction R11367 (sgcC1), as in step 2 of module M00827.
3. Reaction R11369: (S)-beta-Tyrosyl-[pcp] <=> 3-(4-Hydroxyphenyl)-3-oxopropanoyl-[pcp]. Catalysed by PLP-dependent transaminase (mdpC7, K21188).

3,6-Dimethylsalicylyl-CoA biosynthesis, malonyl-CoA => 6-methylsalicylate => 3,6-dimethylsalicylyl-CoA (module M00829):
1. Malonyl-CoA <=> 6-Methylsalicylate. Reaction R07253: Acetyl-CoA + 3 Malonyl-CoA + NADPH + H+ <=> 6-Methylsalicylate + 4 CoA + 3 CO2 + NADP+ + H2O [EC 2.3.1.165]. Catalysed by 6-methylsalicylic acid synthase (ATX, chlB1, K15320).
2. 6-Methylsalicylate <=> 6-Methylsalicylyl-CoA. Reaction R11370: ATP + 6-Methylsalicylate + CoA <=> AMP + Diphosphate + 6-Methylsalicylyl-CoA [EC 6.2.1.-]. Catalysed by CoA ligase (mdpB2, K21191).
3. 6-Methylsalicylyl-CoA <=> 3,6-Dimethylsalicylyl-CoA. Reaction R11371: S-Adenosyl-L-methionine + 6-Methylsalicylyl-CoA <=> S-Adenosyl-L-homocysteine + 3,6-Dimethylsalicylyl-CoA [EC 2.1.1.-]. Catalysed by methyltransferase (mdpB1, K21192).

Kedarcidin 2-aza-3-chloro-beta-tyrosine moiety biosynthesis, azatyrosine => 2-aza-3-chloro-beta-tyrosyl-PCP (module M00832):
1. Reaction R11391: Azatyrosine <=> (R)-2-Aza-beta-tyrosine [EC 5.4.3.-]. Catalysed by MIO-dependent 2-aza-L-tyrosine aminomutase (kedY4, K21227).
2. (R)-2-Aza-beta-tyrosine <=> (R)-2-Aza-beta-tyrosyl-[pcp]. Reaction R11392: ATP + (R)-2-Aza-beta-tyrosine + Peptidyl-carrier protein <=> AMP + Diphosphate + (R)-2-Aza-beta-tyrosyl-[pcp] [EC 6.2.1.-]. Catalysed by (R)-2-aza-beta-tyrosine adenylation enzyme (kedY1, K21228).
3. (R)-2-Aza-beta-tyrosyl-[pcp] <=> (R)-2-Aza-3-chloro-beta-tyrosyl-[pcp]. Reaction R11393: (R)-2-Aza-beta-tyrosyl-[pcp] + FADH2 + Cl- + Oxygen + H+ <=> (R)-2-Aza-3-chloro-beta-tyrosyl-[pcp] + FAD + 2 H2O [EC 1.14.19.-]. Catalysed by FAD-dependent halogenase (cepH, sgcC3, K16431); flavin reductase (sgcE6, mdpE6, K21185).

Heme biosynthesis, archaea, siroheme => heme (module M00847):
1. Siroheme <=> 12,18-Didecarboxysiroheme. Reaction R12000: Siroheme <=> 12,18-Didecarboxysiroheme + 2 CO2 [EC 4.1.1.111]. Catalysed by siroheme decarboxylase (ahbAB, K22225).
2. Reaction R12001: 12,18-Didecarboxysiroheme <=> Fe-coproporphyrin III. Catalysed by Fe-coproporphyrin III synthase (ahbC, K22226).
3. Fe-coproporphyrin III <=> Heme. Reaction R12002: Fe-coproporphyrin III + 2 S-Adenosyl-L-methionine <=> Heme + 2 CO2 + 2 5'-Deoxyadenosine + 2 L-Methionine [EC 1.3.98.6]. Catalysed by AdoMet-dependent heme synthase (ahbD, K22227). Alternatively: Reaction R11522: Fe-coproporphyrin III + 2 Hydrogen peroxide <=> Heme + 2 CO2 + 4 H2O [EC 1.3.98.5]. Catalysed by hydrogen peroxide-dependent heme synthase (hemQ, K00435); hydrogen peroxide-dependent heme synthase (chdC, hemQ, K25033).

dTDP-D-mycaminose biosynthesis (module M00796):
1. Reaction R06424: dTDP-4-oxo-6-deoxy-D-glucose <=> dTDP-3-oxo-6-deoxy-D-glucose [EC 5.3.2.4]. Catalysed by TDP-4-oxo-6-deoxy-alpha-D-glucose-3,4-oxoisomerase (tyl1a, K19853).
2. dTDP-3-oxo-6-deoxy-D-glucose <=> dTDP-3-amino-3,6-dideoxy-D-glucose. Reaction R06423: dTDP-3-oxo-6-deoxy-D-glucose + L-Glutamate <=> dTDP-3-amino-3,6-dideoxy-D-glucose + 2-Oxoglutarate [EC 2.6.1.89]. Catalysed by dTDP-3-amino-3,6-dideoxy-alpha-D-glucopyranose transaminase (tylB, K19854).
3. dTDP-3-amino-3,6-dideoxy-D-glucose <=> dTDP-D-mycaminose. Reaction R06439: dTDP-3-amino-3,6-dideoxy-D-glucose + 2 S-Adenosyl-L-methionine <=> dTDP-D-mycaminose + 2 S-Adenosyl-L-homocysteine + 2 H+ [EC 2.1.1.235]. Catalysed by dTDP-3-amino-3,6-dideoxy-alpha-D-glucopyranose N,N-dimethyltransferase (tylMI, K13307).

Kanosamine biosynthesis, glucose-6P => kanosamine (module M00877):
1. D-Glucose 6-phosphate <=> 3-Dehydro-D-glucose 6-phosphate. Reaction R10519: D-Glucose 6-phosphate + NAD+ <=> 3-Dehydro-D-glucose 6-phosphate + NADH + H+ [EC 1.1.1.361]. Catalysed by glucose-6-phosphate 3-dehydrogenase (ntdC, K18652).
2. 3-Dehydro-D-glucose 6-phosphate <=> Kanosamine 6-phosphate. Reaction R10698: Kanosamine 6-phosphate + 2-Oxoglutarate <=> 3-Dehydro-D-glucose 6-phosphate + L-Glutamate [EC 2.6.1.104]. Catalysed by 3-dehydro-glucose-6-phosphate---glutamate transaminase (ntdA, K18653).
3. Kanosamine 6-phosphate <=> Kanosamine. Reaction R10547: Kanosamine 6-phosphate + H2O <=> Kanosamine + Orthophosphate [EC 3.1.3.92]. Catalysed by kanosamine-6-phosphate phosphatase (ntdB, K18654).

Terpentecin biosynthesis, GGAP => terpentecin (module M00788):
1. Reaction R09714: Geranylgeranyl diphosphate <=> Terpentedienyl diphosphate [EC 5.5.1.15]. Catalysed by terpentedienyl-diphosphate synthase (cyc1, K19835).
2. Terpentedienyl diphosphate <=> Terpentetriene. Reaction R09684: Terpentedienyl diphosphate <=> Terpentetriene + Diphosphate [EC 4.2.3.36]. Catalysed by terpentetriene synthase (cyc2, K19834).
3. Reaction R11069: Terpentetriene <=> Terpentecin.

Staphyloferrin A biosynthesis, L-ornithine => staphyloferrin A (module M00876):
1. Reaction R00672: L-Ornithine <=> D-Ornithine [EC 5.1.1.10, 5.1.1.12, 5.1.1.9]. Catalysed by ornithine racemase (orr, K21898).
2. D-Ornithine + Citrate <=> N5-Citryl-D-ornithine. Reaction R12353: D-Ornithine + Citrate + ATP <=> N5-Citryl-D-ornithine + AMP + Diphosphate [EC 6.3.2.58]. Catalysed by D-ornithine---citrate ligase (sfnaD, K23446).
3. N5-Citryl-D-ornithine + Citrate <=> Staphyloferrin A. Reaction R12354: N5-Citryl-D-ornithine + Citrate + ATP <=> Staphyloferrin A + AMP + Diphosphate [EC 6.3.2.57]. Catalysed by staphyloferrin A synthase (sfnaB, K23447).

Phenylalanine biosynthesis, chorismate => arogenate => phenylalanine (module M00910):
1. Chorismate <=> Prephenate. Reaction R01715 (chorismate mutase, tyrA1, pheA1, AROA1, aroH, pheB, aroG, pheA, tyrA), as in step 1 of module M00024.
2. Prephenate => L-Arogenate. Reaction R01731 (tyrB, PAT), as in step 2 of module M00040. Alternatively: Reaction R07276: L-Arogenate + 2-Oxoglutarate <=> Prephenate + L-Glutamate [EC 2.6.1.79]. Catalysed by bifunctional aspartate aminotransferase and glutamate/aspartate-prephenate aminotransferase (PAT, AAT, K15849).
3. L-Arogenate <=> L-Phenylalanine. Reaction R00691: L-Arogenate <=> L-Phenylalanine + H2O + CO2 [EC 4.2.1.51, 4.2.1.91]. Catalysed by cyclohexadienyl dehydratase (pheC, K01713); prephenate dehydratase (pheA2, K04518); arogenate/prephenate dehydratase (ADT, PDT, K05359); chorismate mutase / prephenate dehydratase (pheA, K14170).

dTDP-beta-L-noviose biosynthesis (module M00795):
1. Reaction R06437: dTDP-4-oxo-6-deoxy-D-glucose <=> dTDP-4-oxo-6-deoxy-D-allose [EC 5.1.3.27]. Catalysed by dTDP-4-dehydro-6-deoxy-D-glucose 3-epimerase (tylJ, gerF, K13312); dTDP-4-dehydro-6-deoxy-D-glucose 3-epimerase (novW, K19855).
2. dTDP-4-oxo-6-deoxy-D-allose <=> dTDP-4-oxo-5-C-methyl-L-rhamnose. Reaction R11020: S-Adenosyl-L-methionine + dTDP-4-oxo-6-deoxy-D-allose <=> S-Adenosyl-L-homocysteine + dTDP-4-oxo-5-C-methyl-L-rhamnose [EC 2.1.1.-]. Catalysed by C-methyltransferase (novU, K12710).
3. dTDP-4-oxo-5-C-methyl-L-rhamnose <=> dTDP-5-dimethyl-L-lyxose. Reaction R10459: dTDP-4-oxo-5-C-methyl-L-rhamnose + NADH + H+ <=> dTDP-5-dimethyl-L-lyxose + NAD+ [EC 1.1.1.-]. Catalysed by dTDP-4-keto-6-deoxyhexose reductase (novS, K17625).

Ditryptophenaline biosynthesis, tryptophan + phenylalanine => ditryptophenaline (module M00891):
1. Reaction R12413: L-Tryptophan + L-Phenylalanine <=> Cyclo(L-Trp-L-Phe) [EC 6.3.2.-]. Catalysed by ditryptophenaline biosynthesis nonribosomal peptide synthase (DTPA, K23646).
2. Cyclo(L-Trp-L-Phe) <=> N-Methyl-cyclo(L-Trp-L-Phe). Reaction R12414: Cyclo(L-Trp-L-Phe) + S-Adenosyl-L-methionine <=> N-Methyl-cyclo(L-Trp-L-Phe) + S-Adenosyl-L-homocysteine [EC 2.1.1.-]. Catalysed by ditryptophenaline biosynthesis N-methyltransferase (DTPB, K23647).
3. N-Methyl-cyclo(L-Trp-L-Phe) <=> (-)-Ditryptophenaline. Reaction R12415: 2 N-Methyl-cyclo(L-Trp-L-Phe) <=> (-)-Ditryptophenaline [EC 1.-.-.-]. Catalysed by ditryptophenaline biosynthesis cytochrome P450 monooxygenase (DTPC, K21477).

Grixazone biosynthesis, aspartate 4-semialdehyde => grixazone B (module M00905):
1. L-Aspartate 4-semialdehyde => 2-Amino-4,5-dihydroxy-6-oxo-7-(phosphooxy)heptanoate. Reaction R10673: 2-Amino-4,5-dihydroxy-6-oxo-7-(phosphooxy)heptanoate <=> Glycerone phosphate + L-Aspartate 4-semialdehyde [EC 4.1.2.56]. Catalysed by 2-amino-4,5-dihydroxy-6-oxo-7-(phosphooxy)heptanoate synthase (griI, K18287).
2. 2-Amino-4,5-dihydroxy-6-oxo-7-(phosphooxy)heptanoate <=> 3-Amino-4-hydroxybenzoate. Reaction R10469: 2-Amino-4,5-dihydroxy-6-oxo-7-(phosphooxy)heptanoate <=> 3-Amino-4-hydroxybenzoate + Orthophosphate + 2 H2O [EC 4.1.99.20]. Catalysed by 3-amino-4-hydroxybenzoic acid synthase (griH, K17835).
3. 3-Amino-4-hydroxybenzoate <=> Grixazone B. Reaction R10720: 2 3-Amino-4-hydroxybenzoate + Acetylcysteine + 2 Oxygen <=> Grixazone B + 4 H2O + CO2 [EC 1.10.3.15]. Catalysed by grixazone synthase / o-aminophenol oxidase (griF, K20204).

PQS (Pseudomonas quinolone signal) degradation, HHQ => PQS => anthranilate (module M01066):
1. 2-Heptyl-4(1H)-quinolone <=> 2-Heptyl-3-hydroxy-quinolone. Reaction R10467 (pqsH, aqdB), as in step 8 of module M01065.
2. 2-Heptyl-3-hydroxy-quinolone => N-Octanoylanthranilate. Reaction R13727: 2-Heptyl-3-hydroxy-quinolone + Oxygen <=> N-Octanoylanthranilate + CO [EC 1.13.11.-]. Catalysed by 2-heptyl-3-hydroxy-4(1H)-quinolone dioxygenase (aqdC, K29172).
3. N-Octanoylanthranilate => Anthranilate. Reaction R13728: N-Octanoylanthranilate + H2O <=> Anthranilate + Octanoic acid [EC 3.5.1.-]. Catalysed by N-octanoylanthranilate hydrolase (aqdA, K29173).

Cysteine biosynthesis, serine => cysteine (module M00021):
1. L-Serine <=> O-Acetyl-L-serine. Reaction R00586 (cysE, dcsE), as in step 3 of module M00785.
2. O-Acetyl-L-serine + Hydrogen sulfide <=> L-Cysteine. Reaction R00897: O-Acetyl-L-serine + Hydrogen sulfide <=> L-Cysteine + Acetate [EC 2.5.1.47, 2.5.1.65]. Catalysed by cysteine synthase (cysK, K01738); cysteine synthase / O-phosphoserine sulfhydrylase / cystathionine beta-synthase (cysO, K10150); L-3-cyanoalanine synthase/ cysteine synthase (ATCYSC1, K13034); O-acetylhomoserine/O-acetylserine sulfhydrylase (MET17, K17069).

dTDP-6-deoxy-D-allose biosynthesis (module M00794):
1. dTDP-4-oxo-6-deoxy-D-glucose <=> dTDP-4-oxo-6-deoxy-D-allose. Reaction R06437 (tylJ, novW), as in step 1 of module M00795.
2. dTDP-4-oxo-6-deoxy-D-allose <=> dTDP-6-deoxy-D-allose. Reaction R06438: dTDP-6-deoxy-D-allose + NAD+ <=> dTDP-4-oxo-6-deoxy-D-allose + NADH + H+ [EC 1.1.1.364]. Catalysed by dTDP-4-dehydro-6-deoxy-alpha-D-gulose 4-ketoreductase (tylD, gerKI, K13313). Alternatively: Reaction R10573: dTDP-6-deoxy-D-allose + NADP+ <=> dTDP-4-oxo-6-deoxy-D-allose + NADPH + H+ [EC 1.1.1.364]. Catalysed by dTDP-4-dehydro-6-deoxy-alpha-D-gulose 4-ketoreductase (tylD, gerKI, K13313).

Flavanone biosynthesis, p-coumaroyl-CoA => liquiritigenin (module M00940):
1. p-Coumaroyl-CoA <=> Isoliquiritigenin. Reaction R06568: p-Coumaroyl-CoA + 3 Malonyl-CoA + NADPH + H+ <=> Isoliquiritigenin + 4 CoA + 3 CO2 + NADP+ + H2O [EC 2.3.1.170]. Catalysed by chalcone synthase (CHS, K00660); chalcone reductase (CHR, K08243).
2. Reaction R06556: Isoliquiritigenin <=> Liquiritigenin [EC 5.5.1.6]. Catalysed by chalcone isomerase (K01859).

Plastoquinone biosynthesis, homogentisate + solanesyl-PP => plastoquinol (module M00933):
1. Homogentisate + all-trans-Nonaprenyl diphosphate <=> 2-Methyl-6-solanyl-1,4-benzoquinol. Reaction R08782: Homogentisate + all-trans-Nonaprenyl diphosphate <=> 2-Methyl-6-solanyl-1,4-benzoquinol + Diphosphate + CO2 [EC 2.5.1.117]. Catalysed by homogentisate solanesyltransferase (HST, K12501).
2. 2-Methyl-6-solanyl-1,4-benzoquinol <=> Plastoquinol-9. Reaction R10709: S-Adenosyl-L-methionine + 2-Methyl-6-solanyl-1,4-benzoquinol <=> S-Adenosyl-L-homocysteine + Plastoquinol-9 [EC 2.1.1.295]. Catalysed by MPBQ/MSBQ methyltransferase (VTE3, APG1, K12502); MPBQ/MSBQ methyltransferase (K18534).

Petrobactin biosynthesis, spermidine => petrobactin (module M01060):
1. 3-Dehydroshikimate <=> 3,4-Dihydroxybenzoate. Reaction R01627: 3-Dehydroshikimate <=> 3,4-Dihydroxybenzoate + H2O [EC 4.2.1.118]. Catalysed by 3-dehydroshikimate dehydratase (quiC, K09483); 3-dehydroshikimate dehydratase (asbF, K15652); 3-dehydroshikimate dehydratase (quiC1, QA-4, K26400).
2. 3,4-Dihydroxybenzoate => (3,4-Dihydroxybenzoyl)adenylate. Reaction R12576: ATP + 3,4-Dihydroxybenzoate <=> Diphosphate + (3,4-Dihydroxybenzoyl)adenylate [EC 6.2.1.62]. Catalysed by 3,4-dihydroxybenzoate---[aryl-carrier protein] ligase (asbC, K24110).
3. (3,4-Dihydroxybenzoyl)adenylate => 3,4-Dihydroxybenzoyl-[aryl-carrier protein]. Reaction R12577: (3,4-Dihydroxybenzoyl)adenylate + Aryl-carrier protein <=> AMP + 3,4-Dihydroxybenzoyl-[aryl-carrier protein] [EC 6.2.1.62]. Catalysed by 3,4-dihydroxybenzoate---[aryl-carrier protein] ligase (asbC, K24110).
